OptFlux repository model iCY1106: Lipid Metabolism:Fatty acid elongation
Organism: an organism that the file does not name
42 reactions and 9 genes.

- H2O + hexadecanoyl-coa => H+ + CoA + Palmitic acid in the cytoplasm. palmitoyl-protein thioesterase (EC 3.1.2.22), encoded by MA-162-131.
- H+ + malonyl-coa + hexadecanoyl-coa => CoA + CO2 + c18ocoa in the cytoplasm. fatty acid elongase (EC 2.3.1.199), encoded by (MA-189-257) or (MA-184-206).
- H+ + NADPH + c18ocoa <=> NADP+ + c18hcoa in the cytoplasm. very-long-chain 3-oxoacyl-CoA reductase (EC 1.1.1.330), encoded by (MA-073-327) or (MA-101-233).
- c18hcoa <=> H2O + c18dcoa in the cytoplasm. very-long-chain (3R)-3-hydroxyacyl-[acyl-carrier protein] dehydratase (EC 4.2.1.134), encoded by (MA-139-298) or (MA-213-318) or (MA-213-428).
- H+ + NADPH + c18dcoa <=> NADP+ + octadecanoyl-coa in the cytoplasm. very-long-chain enoyl-CoA reductase (EC 1.3.1.93), encoded by MA-334-239.
- H2O + octadecanoyl-coa => H+ + CoA + octadecanoate in the cytoplasm. palmitoyl-protein thioesterase (EC 3.1.2.22), encoded by MA-162-131.
- H+ + malonyl-coa + octadecanoyl-coa => CoA + CO2 + c20ocoa in the cytoplasm. fatty acid elongase (EC 2.3.1.199), encoded by (MA-189-257) or (MA-184-206).
- H+ + NADPH + c20ocoa <=> NADP+ + c20hcoa in the cytoplasm. very-long-chain 3-oxoacyl-CoA reductase (EC 1.1.1.330), encoded by (MA-073-327) or (MA-101-233).
- c20hcoa <=> H2O + c20dcoa in the cytoplasm. very-long-chain (3R)-3-hydroxyacyl-[acyl-carrier protein] dehydratase (EC 4.2.1.134), encoded by (MA-139-298) or (MA-213-318) or (MA-213-428).
- H+ + NADPH + c20dcoa <=> NADP+ + Eicosanoyl-CoA in the cytoplasm. very-long-chain enoyl-CoA reductase (EC 1.3.1.93), encoded by MA-334-239.
- H2O + Eicosanoyl-CoA => CoA + Icosanoic acid in the cytoplasm. palmitoyl-protein thioesterase (EC 3.1.2.22), encoded by MA-162-131.
- H+ + malonyl-coa + Eicosanoyl-CoA => CoA + CO2 + c22ocoa in the cytoplasm. fatty acid elongase (EC 2.3.1.199), encoded by (MA-189-257) or (MA-184-206).
- H+ + NADPH + c22ocoa <=> NADP+ + c22hcoa in the cytoplasm. very-long-chain 3-oxoacyl-CoA reductase (EC 1.1.1.330), encoded by (MA-073-327) or (MA-101-233).
- c22hcoa <=> H2O + c22dcoa in the cytoplasm. very-long-chain (3R)-3-hydroxyacyl-[acyl-carrier protein] dehydratase (EC 4.2.1.134), encoded by (MA-139-298) or (MA-213-318) or (MA-213-428).
- H+ + NADPH + c22dcoa <=> NADP+ + Docosanoyl-CoA in the cytoplasm. very-long-chain enoyl-CoA reductase (EC 1.3.1.93), encoded by MA-334-239.
- H2O + Docosanoyl-CoA => CoA + Docosanoic acid in the cytoplasm. palmitoyl-protein thioesterase (EC 3.1.2.22), encoded by MA-162-131.
- H+ + malonyl-coa + Docosanoyl-CoA => CoA + CO2 + c24ocoa in the cytoplasm. fatty acid elongase (EC 2.3.1.199), encoded by (MA-189-257) or (MA-184-206).
- H+ + NADPH + c24ocoa <=> NADP+ + c24hcoa in the cytoplasm. very-long-chain 3-oxoacyl-CoA reductase (EC 1.1.1.330), encoded by (MA-073-327) or (MA-101-233).
- c24hcoa <=> H2O + c24dcoa in the cytoplasm. very-long-chain (3R)-3-hydroxyacyl-[acyl-carrier protein] dehydratase (EC 4.2.1.134), encoded by (MA-139-298) or (MA-213-318) or (MA-213-428).
- H+ + NADPH + c24dcoa <=> NADP+ + Tetracosanoyl-CoA in the cytoplasm. very-long-chain enoyl-CoA reductase (EC 1.3.1.93), encoded by MA-334-239.
- H2O + Tetracosanoyl-CoA => CoA + c240 in the cytoplasm. palmitoyl-protein thioesterase (EC 3.1.2.22), encoded by MA-162-131.
- nad+ + 3-hydroxybutanoyl-CoA => NADH + H+ + acetoacetyl coenzyme a in the mitochondrion. 3-hydroxyacyl-CoA dehydrogenase (EC 1.1.1.35), encoded by MA-101-233.
- H+ + malonyl-coa + linoleoyl-CoA => CoA + CO2 + c202ocoa in the cytoplasm. fatty acid elongase (EC 2.3.1.199), encoded by (MA-189-257) or (MA-184-206).
- H+ + NADPH + c202ocoa <=> NADP+ + c202hcoa in the cytoplasm. very-long-chain 3-oxoacyl-CoA reductase (EC 1.1.1.330), encoded by (MA-073-327) or (MA-101-233).
- c202hcoa <=> H2O + c202dcoa in the cytoplasm. very-long-chain (3R)-3-hydroxyacyl-[acyl-carrier protein] dehydratase (EC 4.2.1.134), encoded by (MA-139-298) or (MA-213-318) or (MA-213-428).
- H+ + NADPH + c202dcoa <=> NADP+ + (11Z,14Z)-Icosadienoyl-CoA in the cytoplasm. very-long-chain enoyl-CoA reductase (EC 1.3.1.93), encoded by MA-334-239.
- H+ + malonyl-coa + gamma-Linolenoyl-CoA => CoA + CO2 + c203(6)ocoa in the cytoplasm. fatty acid elongase (EC 2.3.1.199), encoded by (MA-189-257) or (MA-184-206).
- H+ + NADPH + c203(6)ocoa <=> NADP+ + c203(6)hcoa in the cytoplasm. very-long-chain 3-oxoacyl-CoA reductase (EC 1.1.1.330), encoded by (MA-073-327) or (MA-101-233).
- c203(6)hcoa <=> H2O + c203(6)dcoa in the cytoplasm. very-long-chain (3R)-3-hydroxyacyl-[acyl-carrier protein] dehydratase (EC 4.2.1.134), encoded by (MA-139-298) or (MA-213-318) or (MA-213-428).
- H+ + NADPH + c203(6)dcoa <=> NADP+ + 8,11,14-Eicosatrienoyl-CoA in the cytoplasm. very-long-chain enoyl-CoA reductase (EC 1.3.1.93), encoded by MA-334-239.
- H+ + malonyl-coa + Stearidonoyl-CoA => CoA + CO2 + c204(3)ocoa in the cytoplasm. fatty acid elongase (EC 2.3.1.199), encoded by (MA-189-257) or (MA-184-206).
- H+ + NADPH + c204(3)ocoa <=> NADP+ + c204(3)hcoa in the cytoplasm. very-long-chain 3-oxoacyl-CoA reductase (EC 1.1.1.330), encoded by (MA-073-327) or (MA-101-233).
- c204(3)hcoa <=> H2O + c204(3)dcoa in the cytoplasm. very-long-chain (3R)-3-hydroxyacyl-[acyl-carrier protein] dehydratase (EC 4.2.1.134), encoded by (MA-139-298) or (MA-213-318) or (MA-213-428).
- 3 H+ + NADPH + c204(3)dcoa <=> NADP+ + (11Z,14Z,17Z)-Icosatrienoyl-CoA in the cytoplasm. very-long-chain enoyl-CoA reductase (EC 1.3.1.93), encoded by MA-334-239.
- H+ + malonyl-coa + eicosapentaenoyl-CoA => CoA + CO2 + c225(3)ocoa in the cytoplasm. fatty acid elongase (EC 2.3.1.199), encoded by (MA-189-257) or (MA-184-206).
- H+ + NADPH + c225(3)ocoa <=> NADP+ + c225(3)hcoa in the cytoplasm. very-long-chain 3-oxoacyl-CoA reductase (EC 1.1.1.330), encoded by (MA-073-327) or (MA-101-233).
- c225(3)hcoa <=> H2O + c225(3)dcoa in the cytoplasm. very-long-chain (3R)-3-hydroxyacyl-[acyl-carrier protein] dehydratase (EC 4.2.1.134), encoded by (MA-139-298) or (MA-213-318) or (MA-213-428).
- H+ + NADPH + c225(3)dcoa <=> NADP+ + (7Z,10Z,13Z,16Z,19Z)-Docosapentaenoyl-CoA in the cytoplasm. very-long-chain enoyl-CoA reductase (EC 1.3.1.93), encoded by MA-334-239.
- H+ + malonyl-coa + (7Z,10Z,13Z,16Z,19Z)-Docosapentaenoyl-CoA => CoA + CO2 + c245(3)ocoa in the cytoplasm. fatty acid elongase (EC 2.3.1.199), encoded by (MA-189-257) or (MA-184-206).
- H+ + NADPH + c245(3)ocoa <=> NADP+ + c245(3)hcoa in the cytoplasm. very-long-chain 3-oxoacyl-CoA reductase (EC 1.1.1.330), encoded by (MA-073-327) or (MA-101-233).
- c245(3)hcoa <=> H2O + c245(3)dcoa in the cytoplasm. very-long-chain (3R)-3-hydroxyacyl-[acyl-carrier protein] dehydratase (EC 4.2.1.134), encoded by (MA-139-298) or (MA-213-318) or (MA-213-428).
- H+ + NADPH + c245(3)dcoa <=> NADP+ + (9Z,12Z,15Z,18Z,21Z)-Tetracosaheptaenoyl-CoA in the cytoplasm. very-long-chain enoyl-CoA reductase (EC 1.3.1.93), encoded by MA-334-239.

Genes: MA-162-131, MA-189-257, MA-184-206, MA-073-327, MA-101-233, MA-139-298, MA-213-318, MA-213-428, MA-334-239